# glutathione:homocystine oxidoreductase
KEGG reaction R01292

[Equation]
L-Homocystine + 2 Glutathione <=> 2 L-Homocysteine + Glutathione disulfide

[Compounds]
Glutathione (C00051, C10H17N3O6S)
Glutathione disulfide (C00127, C20H32N6O12S2)
L-Homocysteine (C00155, C4H9NO2S)
L-Homocystine (C01817, C8H16N2O4S2)

[Substrate-product pairs]
Glutathione / Glutathione disulfide (RC00011)
L-Homocysteine / L-Homocystine (RC00011)

[Pathways]
Cysteine and methionine metabolism (map00270)

[Enzymes]
glutathione---homocystine transhydrogenase (EC 1.8.4.1)
